Pathway figure: Biosynthesis of the core of 1
Paper: Genome Mining of Alkaloidal Terpenoids from a Hybrid Terpene and Nonribosomal Peptide Biosynthetic Pathway. Danielle A. Yee, et al. J Am Chem Soc. ;142(2):710-714. PMC7000236, F3

Caption: Biosynthesis of the core of 1. (A) LC-MS analysis of metabolites in vivo and in vitro assays; (B) Crystal structure of 10a; (C) Proposed biosynthetic pathway of 3. Observed shunt products are shown in the dashed box.
